Organism: Homo sapiens

Regulation collected from pathway and interaction resources:
1. E2F4 (Transcription factor E2F4) regulates transcription of [this gene product] [HTRIdb; PMID 17531812]

Intercellular roles and location: ecm, intracellular, secreted

Target: IGIP
Identifier: A6NJ69
Protein name: IgA-inducing protein homolog